Differentially expressed non-coding RNAs and their regulatory networks in liver cancer
Differentially expressed non-coding RNAs and their regulatory networks in liver cancer. Nurbubu T. Moldogazieva, et al. Heliyon. 2023 Sep;9(9):e19223. PMC10474437, F2

The involvement of DEL-DEM-DEG and DEC-DEM-DEG networks in signaling pathways, transcriptional activity, and cell cycle progression in liver cancer cells. MAPK-mediated, PI3K/Akt-mediated, canonical Wnt/β-catenin-mediated, TGF-β-mediated, and integrin-mediated signaling as well as cell cycle progression pathways are regulated by DEL-DEM-DEG and DEC-DEM-DEG axes during hepatocarcinogenesis. MiRNAs are shown in red, lncRNAs in dark green, and circRNAs in blue colors. In human HCC HepG2 cells, miR-26a are upregulated to act via PI3K/Akt-mediated signaling [,], while miR-98 inhibits Bcl2 expression [] and miR-98-5p represses NF-κB in HBV-related HCC MHCC97H-HBV cells []. In several human liver cancer lines, lncRNA-based KTN1-AS1/miR-23c/ERBB2IP axis activates MAPK/ERK1/2 pathway [], whereas HULC/miR-15a/PTEN [], UBE2R2/miR-302b/EGFR and ZEB1-AS1/miR-302b/EGFR axes activate PI3K/PKB(Akt) pathway [,], and LINC00662/miR-15a/β-catenin axis activates Wnt/β-catenin signaling [], SBF2-AS1/miR-140-5p/TGFBR1 activates TGFβ-signaling []. In HCC tissues and cell lines such as SNU-387 and Huh7, circRNA-based circEIF3I/miR-526b-5p/HGF/c-Met and circ_0015756/miR-610/FGFR1 as well as circ_0015756/miR-7/FAK axes are identified [,,]. Also, hsa_circ_0016788/hsa_circ_0016788/CDK4/6 axis regulates cell cycle [].

Text mining of the figure suggests these Homo sapiens genes: HGF, MIR610, TGFA, GRB2, ASB16-AS1, SMAD1, SMAD5, SMAD3, SMAD2, E2F1, MIR625, CTNNB1, APC, DKK3, CDK4, CDK6, LINC00852, MIR626, TP53, FOXA1, STAT3, ANXA11, PTEN, HULC, SRC, EGF
